N-(2-(3,4-Dichlorphenyl)ethyl)-N,N',N'-trimethyl-1,2-ethandiamin
organism not stated, Comparative Toxicogenomics Database, MeSH C097963

N-(2-(3,4-Dichlorphenyl)ethyl)-N,N',N'-trimethyl-1,2-ethandiamin results in decreased activity of protein:
- SIGMAR1 (PMID 18005069)

Interactions in context:
- [N-(2-(3,4-Dichlorphenyl)ethyl)-N,N',N'-trimethyl-1,2-ethandiamin results in decreased activity of SIGMAR1 protein] inhibits the reaction [NPY protein results in decreased susceptibility to Pilocarpine] (PMID 18005069)
- [N-(2-(3,4-Dichlorphenyl)ethyl)-N,N',N'-trimethyl-1,2-ethandiamin results in decreased activity of SIGMAR1 protein] inhibits the reaction [NPY protein results in increased abundance of Dopamine] (PMID 18005069)
- N-(2-(3,4-Dichlorphenyl)ethyl)-N,N',N'-trimethyl-1,2-ethandiamin binds to and results in decreased activity of SIGMAR1 protein (PMID 11006959, 15140647, 15723099)
